Relations of Homo sapiens RIPK4 in Comparative Toxicogenomics Database, through Pathway Commons
This database curates links between chemicals and genes. Its gene-to-gene pairs are inferred by rule, often only because both genes are linked to the same chemical, so the cited papers may not show a direct effect.

RIPK4 has its expression controlled by NOG [PMID 27188386].
RIPK4 is affected by 17beta-estradiol [PMID 25321415]; 2,3,7,8-tetrachlorodibenzodioxine [PMID 20106945, 21632981, 32109520, 33387578]; FR900359 [PMID 37730182]; Zinc deficiency [PMID 18593933]; all-trans-retinoic acid [PMID 23830798]; aristolochic acid A [PMID 33212167]; calcitriol [PMID 21592394, 26485663]; cyclosporin A [PMID 20106945]; dorsomorphin [PMID 27188386]; entinostat [PMID 26272509, 27188386]; formaldehyde [PMID 20655997]; leflunomide [PMID 28988120]; mercury dibromide [PMID 26272509, 27188386]; methylarsonous acid [PMID 23487506]; nickel sulfate [PMID 22714537]; panobinostat [PMID 26272509, 27188386]; paracetamol [PMID 21420995, 33387578]; polychlorobiphenyl [PMID 21334430]; potassium chromate [PMID 22714537]; silicon dioxide [PMID 23806026]; sodium arsenite [PMID 29361514, 34032870]; sunitinib [PMID 31533062]; testosterone [PMID 21592394]; trichostatin A [PMID 24935251, 26272509, 27188386]; triclosan [PMID 30510588].
RIPK4 is affected by valproic acid [PMID 23179753, 24383497, 24935251, 26272509, 27188386, 29154799].